Organism: Homo sapiens

Regulation collected from pathway and interaction resources:
Signalling regulators without a cited paper, each inhibits [this gene product]: PRDX3 [Wang]
FOXP3 (Forkhead box protein P3) regulates transcription of [this gene product] [HTRIdb; PMID 20554955]
MEF2C (Myocyte-specific enhancer factor 2C) induces transcription of [this gene product] [ExTRI, Pavlidis2021; PMID 18021318]

Intercellular roles and location: intracellular, receptor

Target: TNNI3K
Identifier: Q59H18
Protein name: Serine/threonine-protein kinase TNNI3K